Pathway figure: Main cellular mechanisms induced by Alternaria mycotoxins AOH and AME
Paper: From Food to Humans: The Toxicological Effects of Alternaria Mycotoxins in the Liver and Colon. Rita Sofia Vilela, et al. J Xenobiot. 2025 Dec;15(6). PMC12734068, F3
Candidate Homo sapiens genes, from OCR of the figure and alias matching: AHR, CYP1A1, GSTA1, NQO1

Caption: Schematic representation of the main cellular mechanisms induced by Alternaria mycotoxins AOH and AME. Upon exposure, these compounds can increase reactive oxygen species (ROS) and modulate xenobiotic metabolism via activation of Ahr and Nrf2 pathways. These events contribute to oxidative stress, DNA damage, mitochondrial dysfunction, and ultimately lead to apoptosis or disruption of the cellular detoxification balance. Dashed arrows indicate feedback or secondary amplifying interactions between pathways
